Pathway figure: Proposed model for the effects of BSZYD on HEMEC angiogenesis through the VEGFR-2-mediated regulation of the MAPK signaling pathway
Paper: Bu Shen Zhu Yun Decoction Improves Endometrial Receptivity via VEGFR-2-Mediated Angiogenesis. Li Li, et al. Evid Based Complement Alternat Med. 2019;2019:3949824. PMC7011400, F5
Text mining of the figure suggests these Homo sapiens genes: MMP9, PCNA, CCND1
